# conserved hypothetical protein (PA1352)

Organism: Pseudomonas aeruginosa PAO1
Location: Cytoplasmic Membrane
General function: transmembrane transport